GBX1: pathway-derived functional interactions
Reactome functional interaction network. Organism: Homo sapiens.

GBX1 is acted on by [expression control] CTCF.